Increased，Cardiac fibrosis leads to Heart failure
Key event relationship 3413, AOP-Wiki
Upstream event: Increased，Cardiac fibrosis
Downstream event: Heart failure

Part of:
- Increased LMNA gene mutation leading to heart failure (AOP 550)